One subsystem of Oliveira2022 - GSM Model of the Xylella fastidiosa’s_iMS508 (BioModels MODEL2205020002), a genome-scale metabolic model of Xylella fastidiosa: 7 reactions and 4 genes.

1. 2Monodehydroascorbate<=>Dehydroascorbate+Ascorbate, EC 1.11.1.11
   2 Monodehydroascorbate <-> Ascorbate + Dehydroascorbate  (cytoplasmic)

2. Ascorbate+2Ferricytochromec<=>Dehydroascorbate+2Ferrocytochromec+2H+, EC 1.3.2.3
   Ascorbate + 2 Ferricytochrome c <-> 2 Ferrocytochrome c + Dehydroascorbate + 2 H+  (cytoplasmic)

3. Dehydroascorbate+H2O<=>(4R,5S)-4,5,6-Trihydroxy-2,3-dioxohexanoate, EC 3.1.1.17
   Dehydroascorbate + H2O <-> (4R,5S)-4,5,6-Trihydroxy-2,3-dioxohexanoate  (cytoplasmic)
   Genes: B9J09_RS08250

4. Ascorbate=>L-xylo-Hexulonolactone, EC 1.1.3.8
   Ascorbate -> L-xylo-Hexulonolactone  (cytoplasmic)

5. L-Gulono-1,4-lactone+H2O<=>L-Gulonate, EC 3.1.1.25, 3.1.1.17
   H2O + L-Gulono-1,4-lactone <-> L-Gulonate  (cytoplasmic)
   Genes: B9J09_RS08250

6. L-Gulonate+NADP+<=>D-Glucuronate+NADPH+H+, EC 1.1.1.2, 1.1.1.19
   NADP+ + L-Gulonate <-> D-Glucuronate + NADPH + H+  (cytoplasmic)
   Genes: B9J09_RS03115 or B9J09_RS09035

7. UDP-glucose+H2O+2NAD+<=>UDP-glucuronate+2NADH+2H+, EC 1.1.1.22
   2 NAD+ + H2O + UDP-glucose <-> UDP-glucuronate + 2 NADH + 2 H+  (cytoplasmic)
   Genes: B9J09_RS06795

Subsystem: Ascorbate and aldarate metabolism